Pathway figure: Ommochrome synthesis pathway in silkworm B
Paper: Ommochrome pathway genes kynurenine 3-hydroxylase and cardinal participate in eye pigmentation in Plutella xylostella. Xuejiao Xu, et al. BMC Mol Cell Biol. 2020;21:63. PMC7488671, F1
Automatic matches of the figure's words to Homo sapiens gene names (unchecked): KMO

Caption: Schematic diagram of ommochrome synthesis pathway in silkworm B. mori (edited from []). Genes involved in ommochrome pathway are represented in italics, while the kmo and cardinal genes investigated in this study are indicated with dashed boxes. The color of the pigments/precursors was highlighted with yellow, red or brown boxes
